EC 2.7.1.21: thymidine kinase (BRENDA) (part 5 of 8)
Reaction: ATP + thymidine = ADP + dTMP
Subunits in Herpes simplex virus: dimer (2 * 42000, SDS-PAGE) [Waldman 1983]
Molecular weight in Herpes simplex virus: 42000 Da (2 * 42000, SDS-PAGE) [Waldman 1983]; 70000-80000 Da (gel filtration) [Waldman 1983]; 37000 Da (SDS-PAGE) [Gustafson 1998]
pH optimum in Herpes simplex virus: 8.5 [Waldman 1983]
pH range in Herpes simplex virus: 6-10 (enzyme is active between pH 6 and pH 10) [Waldman 1983]
Thermal stability in Herpes simplex virus: 2-mercaptoethanol protects against thermal inactivation [Waldman 1983]; 40 °C (the half-life of 3 min increases to 6 min in presence of 2 mM ATP or to 30 min in presence of 0.12 mM thymidine) [Waldman 1983]; 27-43 °C (stable) [Cheng 1976]; 45 °C (half-life 28 min, Herpes simplex virus type 2: half-life 120 min) [Cheng 1976]
Stability in Herpes simplex virus: 2-mercaptoethanol protects against thermal inactivation [Waldman 1983]; ATP or thymidine stabilizes, type I more stable in the presence of MgATP2- than type II [Cheng 1976]
Storage in Herpes simplex virus: -70°C, 0.2 mM deoxythymidine, 3 mM dithiothreitol, 10% glycerol [Cheng 1976]
Crystal structure in Herpes simplex virus: hanging drop vapor diffusion method [Sanderson 1988]; complexed with an adenine analogue [Vogt 2000]; complexed with acyclovir and pencyclovir [Champness 1998]; complexed with deoxythymidine and ganciclovir [Brown 1995]; sitting and hanging drop vapor diffusion method [Prota 2000]
Cloning in Herpes simplex virus: glutathione S-transferase fusion protein [Gustafson 1998]
Purification in Herpes simplex virus: expressed in Escherichia coli [Sanderson 1988, Waldman 1983]; HeLa TK- cells infected with virus [Cheng 1976]; wild-type and A167Y mutant [Degreve 2000]; wild-type and 3 mutants, homogeneity [Kokoris 2002]
Names used in Herpes simplex virus: HSV-1 TK [Iqbal 2007]; type 1 thymidine kinase [Iqbal 2007]; HSV1-TK [Desbouis 2007]; thymidine kinase 1 [Desbouis 2007]
Organism in Herpes simplex virus: type 1 [Brown 1995]

Protein in Rattus norvegicus: studied in [Kizer 1974, Tsukamoto 1991, Bresnick 1978, Chello 1972, Sun 2010b]; Tk1 (P27158) [Mutahir 2013]
Substrates and products in Rattus norvegicus: ATP + thymidine -> ADP + dTMP [Kizer 1974, Bresnick 1978, Mutahir 2013, Sun 2010b]; ATP + thymidine -> ADP + dTMP (ATP can be substituted by GTP) [Tsukamoto 1991]; ATP + thymidine -> ADP + dTMP (ATP can be substituted by dGTP) [Tsukamoto 1991]; ATP + thymidine -> ADP + dTMP (ATP can be substituted by UTP) [Tsukamoto 1991]; ATP + thymidine -> ADP + dTMP (ATP can be substituted by dATP) [Tsukamoto 1991]; ATP + 2'-deoxyuridine -> ADP + 2'-deoxyuridine 5'-phosphate [Bresnick 1978]; ATP + 5-bromo-2'-deoxyuridine -> ADP + 5-bromo-2'-deoxyuridine 5'-phosphate [Bresnick 1978]; ATP + 5-chloro-2'-deoxyuridine -> ADP + 5-chloro-2'-deoxyuridine 5'-phosphate [Bresnick 1978]; ATP + 5-fluoro-2'-deoxyuridine -> ADP + 5-fluoro-2'-deoxyuridine 5'-phosphate [Bresnick 1978]; ATP + 5-iodo-2'-deoxyuridine -> ADP + 5-iodo-2'-deoxyuridine 5'-phosphate [Bresnick 1978]; ATP + 5-trifluoromethyl-2'-deoxyuridine -> ADP + 5-trifluoromethyl-2'-deoxyuridine 5'-phosphate [Bresnick 1978]; ATP + 6-aza-2'-deoxythymidine -> ADP + 6-aza-2'-deoxythymidine 5'-phosphate [Bresnick 1978]; 5-halogenated cytidines, bromouridine, iodouridine, uridine, 5-fluorodeoxycytidine, purine ribonucleosides [Bresnick 1978]; comparison rat liver, Trypanosoma brucei [Chello 1972]; ATP + deoxycytidine -> ADP + dCMP [Sun 2010b]
Metals and ions in Rattus norvegicus: Ca2+ (can partially substitute for Mg2+) [Bresnick 1978]; Co2+ (can partially substitute for Mg2+) [Bresnick 1978, Chello 1972]; Mg2+ (Km: 0.8 mM) [Bresnick 1978]; Mn2+ (can partially substitute for Mg2+) [Bresnick 1978]; Ca2+ (not) [Chello 1972]; Mg2+ [Chello 1972]; inactive with Ba2+ and Ca2+ [Chello 1972]; Zn2+ (liver) [Chello 1972]
Activators (+) in Rattus norvegicus: 3'-azido-2',3'-dideoxy-3,4-dihydrothymidine (stimulates deoxycytidine phosphorylation catalyzed by thymidine kinase 2) [Sun 2010b]; 3'-fluorothymidine (stimulates deoxycytidine phosphorylation catalyzed by thymidine kinase 2) [Sun 2010b]
Inhibitors (-) in Rattus norvegicus: dTTP [Kizer 1974, Chello 1972]; ADP (competitive to ATP) [Tsukamoto 1991]; dTMP (competitive to thymidine) [Tsukamoto 1991]; 5-bromodeoxyuridine (competitive to thymidine) [Bresnick 1978]; 5-Chlorodeoxyuridine (competitive to thymidine) [Bresnick 1978]; 5-fluorodeoxyuridine (competitive to thymidine) [Bresnick 1978]; 5-iododeoxyuridine (competitive to thymidine) [Bresnick 1978]; 5-Trifluoromethyldeoxyuridine (competitive to thymidine) [Bresnick 1978]; Ba2+ [Bresnick 1978]; Be2+ [Bresnick 1978]; Ca2+ [Bresnick 1978]; Co2+ [Bresnick 1978]; deoxyuridine (competitive to thymidine) [Bresnick 1978]; dTTP (non-competitive) [Bresnick 1978]; Fe2+ [Bresnick 1978]; Mn2+ [Bresnick 1978]; Ni2+ [Bresnick 1978]; Sr2+ [Bresnick 1978]; Zn2+ [Bresnick 1978]; suramin [Chello 1972]; 3'-azido-2',3'-dideoxy-3,4-dihydrothymidine (inhibits thymidine phosphorylation catalyzed by thymidine kinase 2) [Sun 2010b]; 3'-fluorothymidine (inhibits thymidine phosphorylation catalyzed by thymidine kinase 2) [Sun 2010b]; at physiological relevant concentration deoxycytidine phosphorylation is not inhibited by 3'-azido-3'-deoxythmidine or 3'-fluorothymidine [Sun 2010b]
Ki in Rattus norvegicus: 0.4 mM for ADP (with ATP as variable substrate, pH 8, 37°C) [Tsukamoto 1991]; 0.65 mM for dTMP (with ATP or thymidine as variable substrate, pH 8, 37°C) [Tsukamoto 1991]; 0.001 mM for Be2+ (pH 8, 37°C) [Bresnick 1978]; 0.022 mM for 5-fluorodeoxyuridine (pH 8, 37°C) [Bresnick 1978]; 0.11 mM for deoxyuridine (pH 8, 37°C) [Bresnick 1978]; 0.0014 mM for 3'-fluorothymidine (pH and temperature not specified in the publication) [Sun 2010b]; 0.0039 mM for 3'-azido-2',3'-dideoxy-3,4-dihydrothymidine (pH and temperature not specified in the publication) [Sun 2010b]
KM in Rattus norvegicus: 0.0032 mM for thymidine [Kizer 1974]; 0.3 mM for ATP [Kizer 1974]; 0.0022 mM for thymidine (pH 8, 37°C) [Tsukamoto 1991]; 0.2 mM for ATP (pH 8, 37°C) [Tsukamoto 1991]; 0.0056 mM for thymidine (pH 8.0, 37°C, Km is markedly dependent on pH) [Bresnick 1978]; 0.8 mM for MgCl2 (pH 8) [Bresnick 1978]; 2.6 mM for ATP (at concentrations above 1 mM, pH 8, 37°C) [Bresnick 1978]; 20 mM for ATP (at concentrations below 1 mM, pH 8, 37°C) [Bresnick 1978]; 0.0003 mM for thymidine (in the presence of 2.5 mM ATP, in 50 mM Tris/HCl (pH 8.0), 2.5 mM MgCl2, 10 mM dithiothreitol, 0.5 mM CHAPS, 3 mg/ml bovine serum albumin, temperature not specified in the publication) [Mutahir 2013]; 0.017 mM for thymidine (in the absence of ATP, in 50 mM Tris/HCl (pH 8.0), 2.5 mM MgCl2, 10 mM dithiothreitol, 0.5 mM CHAPS, 3 mg/ml bovine serum albumin, temperature not specified in the publication) [Mutahir 2013]; 0.0188 mM for thymidine (pH and temperature not specified in the publication) [Sun 2010b]; 0.0414 mM for deoxycytidine (pH and temperature not specified in the publication) [Sun 2010b]
Specific activity in Rattus norvegicus: 14 µmol/min/mg [Tsukamoto 1991]; 0.06 µmol/min/mg [Bresnick 1978]
Function in Rattus norvegicus: physiological function (thymidine kinase 2 plays an important role in providing precursors for the replication and maintenance of mitochondrial DNA, especially in nonproliferating cells) [Sun 2010b]
Localisation in Rattus norvegicus: cytosol [Bresnick 1978]; mitochondrion [Sun 2010b]
Source tissue in Rattus norvegicus: liver [Kizer 1974, Tsukamoto 1991, Bresnick 1978, Chello 1972, Sun 2010b]
Subunits in Rattus norvegicus: dimer (2 * 26000, SDS-PAGE) [Tsukamoto 1991]; homotetramer (4 * 25700, calculated from amino acid sequence) [Mutahir 2013]
Molecular weight in Rattus norvegicus: 69000 Da (sucrose density gradient centrifugation) [Kizer 1974]; 26000 Da (2 * 26000, SDS-PAGE) [Tsukamoto 1991]; 54000 Da (gel filtration) [Tsukamoto 1991]; 81000 Da (sucrose density gradient centrifugation) [Bresnick 1978]; 25700 Da (4 * 25700, calculated from amino acid sequence) [Mutahir 2013]; 55000 Da (gel filtration) [Mutahir 2013]
pH optimum in Rattus norvegicus: 7.5-9 [Kizer 1974]; 8 [Bresnick 1978]
pH range in Rattus norvegicus: 5-10.2 (less than 50% of maximal activity above and below) [Kizer 1974]
Stability in Rattus norvegicus: dithiothreitol, 5 mM stabilizes [Tsukamoto 1991]
Cloning in Rattus norvegicus: expressed in Escherichia coli BL21(DE3) cells [Mutahir 2013]
Purification in Rattus norvegicus: 2600fold [Kizer 1974]; homogeneity [Tsukamoto 1991]; DEAE-Sephadex gel filtration [Sun 2010b]
Names used in Rattus norvegicus: thymidine kinase 1 [Mutahir 2013]; TK1 [Mutahir 2013]; thymidine kinase 2 [Sun 2010b]; TK2 [Sun 2010b]

Protein in Human gammaherpesvirus 4: studied in [Connolly 2001, Gustafson 1998, Wu 2005]
Natural substrates and products in Human gammaherpesvirus 4: ATP + thymidine -> ADP + thymidine 5'-phosphate [Wu 2005]
Substrates and products in Human gammaherpesvirus 4: ATP + thymidine -> ADP + dTMP [Gustafson 1998]; no substrates: ganciclovir, acyclovir, 2'-deoxycytidine [Gustafson 1998]; ATP + 3'-azido-2',3'-deoxythymidine -> ADP + 3'-azido-2',3'-deoxythymidine 5'-phosphate [Wu 2005]; ATP + 3'-deoxy-2',3'-didehydro-thymidine -> ADP + 3'-deoxy-2',3'-didehydro-thymidine 5'-phosphate [Wu 2005]; ATP + aciclovir -> ADP + aciclovir 5'-phosphate [Wu 2005]; ATP + dideoxyinosine -> ADP + dideoxyinosine 5'-phosphate [Wu 2005]; ATP + ganciclovir -> ADP + ganciclovir phosphate [Wu 2005]; ATP + iododeoxyuridine -> ADP + iododeoxyuridine 5'-phosphate [Wu 2005]; CTP + thymidine -> CDP + thymidine 5'-phosphate [Wu 2005]; GTP + thymidine -> GDP + thymidine 5'-phosphate [Wu 2005]; substrate specificity of wild-type and mutant enzymes, overview [Wu 2005]; TTP + thymidine -> TDP + thymidine 5'-phosphate [Wu 2005]
Cofactors in Human gammaherpesvirus 4: ATP (preferred triphosphate cosubstrate, 3 essential residues T298, K297, and G294 in the conserved ATP-binding region, enzyme binding kinetics) [Wu 2005]; CTP (less active than ATP) [Wu 2005]; GTP (less active tahn ATP) [Wu 2005]; activity with NTP cofactors in descending order ATP, GTP, CTP, TTP [Wu 2005]; TTP (low activity with wild-type and mutant enzymes) [Wu 2005]
Metals and ions in Human gammaherpesvirus 4: Mg2+ (required, most efficient metal ion, can be substituted by Mn2+ or Zn2+) [Wu 2005]; Mn2+ (can partially substitute for Mg2+) [Wu 2005]; Zn2+ (can partially substitute for Mg2+) [Wu 2005]
Inhibitors (-) in Human gammaherpesvirus 4: 5-bromodeoxyuridine [Gustafson 1998]; sorivudine [Gustafson 1998]; stavudine [Gustafson 1998]; zidovudine [Gustafson 1998]
KM in Human gammaherpesvirus 4: kinetics, ATP-binding kinetics of wild-type and mutant enzymes at room temperature [Wu 2005]; 0.03 mM for ATP (recombinant wild-type enzyme, pH 7.5, 37°C) [Wu 2005]; 0.041 mM for GTP (recombinant wild-type enzyme, pH 7.5, 37°C) [Wu 2005]; 0.041 mM for ATP (recombinant mutant T298S, pH 7.5, 37°C) [Wu 2005]; 0.043 mM for GTP (about, recombinant mutant K297R, pH 7.5, 37°C) [Wu 2005]; 0.045 mM for GTP (recombinant mutant T298S, pH 7.5, 37°C) [Wu 2005]; 0.049 mM for CTP (recombinant wild-type enzyme, pH 7.5, 37°C) [Wu 2005]; 0.049 mM for ATP (recombinant mutant G294A, pH 7.5, 37°C) [Wu 2005]; 0.057 mM for CTP (about, recombinant mutant T298S, pH 7.5, 37°C) [Wu 2005]; 0.069 mM for GTP (recombinant mutant G294A, pH 7.5, 37°C) [Wu 2005]; 0.072 mM for TTP (recombinant wild-type enzyme, pH 7.5, 37°C) [Wu 2005]; 0.088 mM for CTP (recombinant mutant G294A, pH 7.5, 37°C) [Wu 2005]; 0.088 mM for ATP (recombinant mutant K297R, pH 7.5, 37°C) [Wu 2005]; 0.108 mM for CTP (recombinant mutant K297R, pH 7.5, 37°C) [Wu 2005]; 0.127 mM for TTP (recombinant mutant T298S, pH 7.5, 37°C) [Wu 2005]
kcat in Human gammaherpesvirus 4: 2-8 s-1 for ATP (recombinant wild-type enzyme, pH 7.5, 37°C) [Wu 2005]; 7 s-1 for ATP (recombinant mutant K297R, pH 7.5, 37°C) [Wu 2005]; 7 s-1 for TTP (recombinant mutant T298S, pH 7.5, 37°C) [Wu 2005]; 8 s-1 for GTP (recombinant mutant G294A, pH 7.5, 37°C) [Wu 2005]; 9 s-1 for CTP (recombinant mutant G294A, pH 7.5, 37°C) [Wu 2005]; 11 s-1 for ATP (recombinant mutant G294A, pH 7.5, 37°C) [Wu 2005]; 11 s-1 for TTP (recombinant wild-type enzyme, pH 7.5, 37°C) [Wu 2005]; 13.5 s-1 for CTP (about, recombinant mutant T298S, pH 7.5, 37°C) [Wu 2005]; 14 s-1 for CTP (recombinant mutant K297R, pH 7.5, 37°C) [Wu 2005]; 17 s-1 for GTP (recombinant mutant T298S, pH 7.5, 37°C) [Wu 2005]; 18.5 s-1 for GTP (about, recombinant mutant K297R, pH 7.5, 37°C) [Wu 2005]; 19 s-1 for CTP (recombinant wild-type enzyme, pH 7.5, 37°C) [Wu 2005]; 21 s-1 for GTP (recombinant wild-type enzyme, pH 7.5, 37°C) [Wu 2005]; 24 s-1 for ATP (recombinant mutant T298S, pH 7.5, 37°C) [Wu 2005]
Variants in Human gammaherpesvirus 4: G294A (site-directed mutagenesis, about 80% reduced activity compared to the wild-type enzyme, no activity with TTP as cofactor) [Wu 2005]; G294V (site-directed mutagenesis, nearly inactive mutant, no ATP binding) [Wu 2005]; K297E (site-directed mutagenesis, nearly inactive mutant, no ATP binding) [Wu 2005]; K297Q (site-directed mutagenesis, nearly inactive mutant, no ATP binding) [Wu 2005]; K297R (site-directed mutagenesis, about 90% reduced activity compared to the wild-type enzyme, prefers GTP as cofactor, no activity with TTP as cofactor) [Wu 2005]; T298A (site-directed mutagenesis, about 90% reduced activity compared to the wild-type enzyme) [Wu 2005]; T298S (site-directed mutagenesis, about 20% reduced activity compared to the wild-type enzyme) [Wu 2005]
Molecular weight in Human gammaherpesvirus 4: 70000 Da (SDS-PAGE) [Gustafson 1998]
pH optimum in Human gammaherpesvirus 4: 7.5 (assay at) [Wu 2005]
Temperature optimum in Human gammaherpesvirus 4: 37 °C (assay at) [Wu 2005]
Cloning in Human gammaherpesvirus 4: glutathione S-transferase fusion protein [Gustafson 1998]; expression of His-tagged wild-type and mutant enzymes in Escherichia coli strain BL21(DE3) [Wu 2005]
Purification in Human gammaherpesvirus 4: wild type and a truncated form missing 243 N-terminal amino acids [Gustafson 1998]; recombinant His-tagged wild-type and mutant enzymes from Escherichia coli strain BL21(DE3) are immobilized on nickel beads and purified [Wu 2005]
Application in Human gammaherpesvirus 4: medicine (enzyme is a target for antiviral therapy and treatment of EBV-associated malignancies) [Wu 2005]
Names used in Human gammaherpesvirus 4: TK [Wu 2005]

Protein in Mus musculus: studied in [Cheng 1974, Tsukifuji-Nabeya 1996, Wang 2007b, Salama 2007, Munch-Petersen 2010]; Tk2 (Q9R088) [Wang 2000]; Tk1 (P04184) [Sandrini 2006]
Substrates and products in Mus musculus: ATP + thymidine -> ADP + dTMP (ATP can be substituted by GTP) [Cheng 1974]; ATP + thymidine -> ADP + dTMP (ATP can be substituted by dGTP) [Cheng 1974]; ATP + thymidine -> ADP + dTMP (ATP can be substituted by ATP-arabinoside) [Cheng 1974]; ATP + thymidine -> ADP + dTMP (ATP can be substituted by UTP) [Cheng 1974]; ATP + thymidine -> ADP + dTMP (ATP can be substituted by dCTP) [Cheng 1974]; CTP + thymidine -> CDP + thymidine 5'-phosphate [Cheng 1974]; GTP + thymidine -> GDP + thymidine 5'-phosphate [Cheng 1974]; ATP + 2'-deoxycytidine -> ADP + 2'-deoxycytidine 5'-phosphate [Wang 2000]; ATP + 2'-deoxyuridine -> ADP + 2'-deoxyuridine 5'-phosphate [Wang 2000]; ATP + thymidine -> ADP + dTMP [Wang 2000, Munch-Petersen 2010]; overview: nucleoside analogs [Wang 2000]
Activators (+) in Mus musculus: ATP [Tsukifuji-Nabeya 1996]; dithiothreitol [Tsukifuji-Nabeya 1996]
Inhibitors (-) in Mus musculus: 2'-deoxy-3'-aminothymidine (5 mM) [Cheng 1974]; 2-mercaptoethanol (5 mM) [Cheng 1974]; 5'-aminothymidine [Cheng 1974]; dTTP [Cheng 1974]; 5'-derivatives of thymidine [Cheng 1974]
Ki in Mus musculus: 0.003 mM for 2'-deoxy-3'-aminothymidine (pH 7.8, 37°C) [Cheng 1974]; 3 mM for 5'-aminothymidine (pH 7.8, 37°C) [Cheng 1974]
KM in Mus musculus: 0.009 mM for thymidine (pH 7.8, 37°C) [Cheng 1974]; 0.15 mM for CTP (ATP) [Cheng 1974]; 0.15 mM for ATP (pH 7.8, 37°C) [Cheng 1974]; 0.3 mM for ATP (GTP) [Cheng 1974]; 0.3 mM for GTP (pH 7.8, 37°C) [Cheng 1974]; 0.0034 mM for thymidine (mTK2 pH 7.6) [Wang 2000]; 0.0049 mM for thymidine (mTK2-39 pH 7.6) [Wang 2000]; 0.0073 mM for thymidine (mTK2-55 pH 7.6) [Wang 2000]; 0.0115 mM for deoxycytidine (mTK2-55 pH 7.6) [Wang 2000]; 0.0236 mM for deoxycytidine (mTK2-39 pH 7.6) [Wang 2000]; 0.0251 mM for deoxycytidine (mTK2 pH 7.6) [Wang 2000]
Specific activity in Mus musculus: 0.053 µmol/min/mg [Cheng 1974]; 3.6 µmol/min/mg [Tsukifuji-Nabeya 1996]
Function in Mus musculus: malfunction (isoform TK2-deficient animal show growth retardation and premature death) [Munch-Petersen 2010]
Localisation in Mus musculus: cytosol (thymidine kinase 1) [Munch-Petersen 2010]; mitochondrion (thymidine kinase 2) [Munch-Petersen 2010]
Source tissue in Mus musculus: sarcoma cell [Cheng 1974]; Ehrlich ascites carcinoma cell [Tsukifuji-Nabeya 1996]; lymphoma cell [Wang 2007b]
Variants in Mus musculus: H121N (the mutant has less than 7% kinase activity compared to the wild type enzyme) [Munch-Petersen 2010]
Subunits in Mus musculus: x * 26000, SDS-PAGE [Tsukifuji-Nabeya 1996]; dimer [Wang 2000]; homodimer (2 * 25000, isoform TK1, SDS-PAGE) [Munch-Petersen 2010]; homodimer (2 * 25500, isoform TK1, calculated from amino acid sequence) [Munch-Petersen 2010]; monomer or dimer (isoform TK2) [Munch-Petersen 2010]
Molecular weight in Mus musculus: 26000 Da (x * 26000, SDS-PAGE) [Tsukifuji-Nabeya 1996]; 50000 Da (gel filtration, two enzyme forms of MW 50000 and 70000) [Tsukifuji-Nabeya 1996]; 70000 Da (gel filtration, two enzyme forms of MW 50000 and 70000) [Tsukifuji-Nabeya 1996]; 30000 Da (gel filtration, two enzyme forms of MW 30000 and 60000) [Wang 2000]; 60000 Da (gel filtration, two enzyme forms of MW 30000 and 60000) [Wang 2000]; 25000 Da (2 * 25000, isoform TK1, SDS-PAGE) [Munch-Petersen 2010]; 25500 Da (2 * 25500, isoform TK1, calculated from amino acid sequence) [Munch-Petersen 2010]; 60000 Da (isoform TK1, gel filtration) [Munch-Petersen 2010]
Thermal stability in Mus musculus: ATP, thymidine, Mg2+ protect against thermal inactivation [Cheng 1974]; 37 °C (20% loss of activity in the presence of bovine serum albumin, thymidine and dithiothreitol after 60 min, almost complete loss of activity witout bovine serum albumin, thymidine and dithiothreitol after 60 min) [Tsukifuji-Nabeya 1996]
Stability in Mus musculus: stability decreases with increasing purity, ATP, thymidine, Mg2+ protect [Cheng 1974]; dithiothreitol, ATP and other nucleosides stabilize [Tsukifuji-Nabeya 1996]
Storage in Mus musculus: -20°C, 0.1 mM thymidine, 1 week, 30% loss of activity [Cheng 1974]; 4°C, MTK1-39 and mTK2-55 are stable for up to 3 weeks, mTK2 is less stable [Wang 2000]
Purification in Mus musculus: 18000fold, 2 different forms [Tsukifuji-Nabeya 1996]; 3 forms [Wang 2000]
Application in Mus musculus: molecular biology (a method to distinguish between the de novo induction of thymidine kinase mutants and the selection of pre-existing thymidine kinase mutants in the mouse lymphoma assay) [Wang 2007b]; medicine (potential efficacy of the adenovirus-thymidine kinase/ganciclovir gene therapy approach as a viable nonsurgical alternative treatment for uterine leiomyomas) [Salama 2007]
Names used in Mus musculus: thymidine kinase 1 [Munch-Petersen 2010]; thymidine kinase 2 [Munch-Petersen 2010]; TK1 [Munch-Petersen 2010]; TK2 [Munch-Petersen 2010]

Protein in Escherichia coli: studied in [Okazaki 1964a, Okazaki 1964b, Chen 1978, Sandlie 1980, Rohde 1977, Rohde 1971]; the thymidine kinases from Gram-positive bacteria are more closely related to the eukaryotic thymidine kinase 1 enzymes than are thymidine kinases from Gram-negative bacteria [Sandrini 2006]
Substrates and products in Escherichia coli: ATP + 5-bromo-2'-deoxyuridine -> ADP + 5-bromo-2'-deoxyuridine 5'-phosphate [Okazaki 1964a]; ATP + 5-chloro-2'-deoxyuridine -> ADP + 5-chloro-2'-deoxyuridine 5'-phosphate [Okazaki 1964a]; ATP + 5-fluoro-2'-deoxyuridine -> ADP + 5-fluoro-2'-deoxyuridine 5'-phosphate [Okazaki 1964a]; ATP + 5-iodo-2'-deoxyuridine -> ADP + 5-iodo-2'-deoxyuridine 5'-phosphate [Okazaki 1964a]; ATP + thymidine -> ADP + dTMP (ATP can be substituted by dGTP) [Okazaki 1964a, Okazaki 1964b]; ATP + thymidine -> ADP + dTMP (requirement for high levels of ATP) [Okazaki 1964a, Okazaki 1964b]; ATP + thymidine -> ADP + dTMP (ATP can be substituted by GTP) [Okazaki 1964b]; ATP + thymidine -> ADP + dTMP (ATP can be substituted by dATP) [Okazaki 1964b, Sandlie 1980]; ATP + thymidine -> ADP + dTMP (ATP can be substituted by CTP) [Okazaki 1964b]; ATP + thymidine -> ADP + dTMP (ATP can be substituted by ITP) [Okazaki 1964b]; ATP + 5-bromo-2'-deoxyuridine -> ADP + 5-bromo-2'-deoxyuridine 5'-phosphate (ATP as phosphate donor can be replaced by dGTP, dATP, dCTP, GTP, and ITP) [Chen 1978]; ATP + 5-chloro-2'-deoxyuridine -> ADP + 5-chloro-2'-deoxyuridine 5'-phosphate (ATP as phosphate donor can be replaced by dGTP, dATP, dCTP, GTP, and ITP) [Chen 1978]; ATP + 5-fluoro-2'-deoxyuridine -> ADP + 5-fluoro-2'-deoxyuridine 5'-phosphate (ATP as phosphate donor can be replaced by dGTP, dATP, dCTP, GTP, and ITP) [Chen 1978]; ATP + 5-iodo-2'-deoxyuridine -> ADP + 5-iodo-2'-deoxyuridine 5'-phosphate (ATP as phosphate donor can be replaced by dGTP, dATP, dCTP, GTP, and ITP) [Chen 1978]; ATP + 5-mercapto-2'-deoxyuridine -> ADP + 5-mercapto-2'-deoxyuridine 5'-phosphate (ATP as phosphate donor can be replaced by dGTP, dATP, dCTP, GTP, and ITP) [Chen 1978]; ATP + deoxythymidine -> ADP + dTMP (ATP as phosphate donor can be replaced by dGTP, dATP, dCTP, GTP, and ITP) [Chen 1978]; ATP + deoxyuridine -> ADP + dUMP (ATP as phosphate donor can be replaced by dGTP, dATP, dCTP, GTP, and ITP) [Chen 1978]; ATP + thymidine -> ADP + dTMP [Rohde 1971]; overview: thymidine analogs [Rohde 1971]
Cofactors in Escherichia coli: dATP (activation) [Chen 1978]; dGTP (activation) [Chen 1978]; GDP (activation) [Chen 1978]
Metals and ions in Escherichia coli: Mg2+ (2.9 mM, required) [Okazaki 1964a]; Mn2+ (can partially substitute for Mg2+) [Okazaki 1964a, Chen 1978]; Mg2+ [Okazaki 1964b, Chen 1978]; Mn2+ [Okazaki 1964b]
Activators (+) in Escherichia coli: bovine serum albumin (activation at 0.2 mg/ml) [Okazaki 1964a]; dCTP (activation) [Chen 1978, Sandlie 1980]; GTP (activation) [Chen 1978]; Hydroxymethyl-dCDP (activation) [Chen 1978]; Hydroxymethyl-dCTP (activation) [Chen 1978]; Km values of allosteric regulators [Chen 1978]; dCDP (activation) [Sandlie 1980]
Inhibitors (-) in Escherichia coli: bromo-dUTP [Okazaki 1964b]; dTTP (50-90% inhibition at 0.2-0.8 mM; competitive to thymidine) [Okazaki 1964b]; 3-N-methyl-5-iodo-2'-deoxyuridine [Chen 1978]; dTTP [Chen 1978]; adenine [Sandlie 1980]; Caffeine (competitive to ATP, 75% inhibition at 20 mM) [Sandlie 1980]; theophylline [Sandlie 1980]; 5'-O-[4-(fluorosulfonyl)benzene-1-sulfonyl]thymidine [Rohde 1977]; m-Fluorothymine [Rohde 1977]; no inhibition: phenylmethylsulfonylfluoride [Rohde 1977]; Br- [Rohde 1971]; CH3CO2- [Rohde 1971]; Cl- [Rohde 1971]; Cs+ [Rohde 1971]; I- [Rohde 1971]; K+ [Rohde 1971]; Li+ [Rohde 1971]; overview: deoxythymidine analogs [Rohde 1971]; Na+ [Rohde 1971]; SCN- [Rohde 1971]
Ki in Escherichia coli: 1.7 mM for 3-N-methyl-5-iodo-2'-deoxyuridine (pH 7.8, 37°C) [Chen 1978]; 7.5 mM for Caffeine (pH 7.8, 37°C) [Sandlie 1980]
KM in Escherichia coli: 0.0012 mM for 5-iodo-2'-deoxyuridine [Chen 1978]; 0.0017 mM for deoxythymidine [Chen 1978]
Specific activity in Escherichia coli: 3.4 µmol/min/mg [Okazaki 1964a]; 720 µmol/min/mg [Chen 1978]
Subunits in Escherichia coli: dimer (2 * 46000-49000, SDS-PAGE) [Rohde 1971]
pH optimum in Escherichia coli: 7.5 [Okazaki 1964a, Chen 1978]
pI in Escherichia coli: 5.6-5.9 (linear pH gradient in PAGE) [Rohde 1971]
Storage in Escherichia coli: -70°C, 10 mM 2-mercaptoethanol, 0.5 mg/ml bovine serum albumin, several months [Chen 1978]; 0°C, 2-3 months, change of kinetic properties, larger amount of ATP is required to get the same rate of reaction [Chen 1978]

Protein in Trypanosoma brucei: studied in [Ranjbarian 2012]
Substrates and products in Trypanosoma brucei: ATP + 5-fluorodeoxyuridine -> ADP + 5-fluorodeoxyuridine 5'-phosphate [Ranjbarian 2012]; ATP + deoxyadenosine -> ADP + dAMP [Ranjbarian 2012]; ATP + deoxycytidine -> ADP + dCMP [Ranjbarian 2012]; ATP + deoxyguanosine -> ADP + dGMP (about 20% activity compared to thymidine) [Ranjbarian 2012]; ATP + deoxyinosine -> ADP + dIMP (about 30% activity compared to thymidine) [Ranjbarian 2012]; ATP + deoxyuridine -> ADP + dUMP (about 185% activity compared to thymidine) [Ranjbarian 2012]; ATP + thymidine -> ADP + dTMP (best substrate combination, 100% activity) [Ranjbarian 2012]; ATP + uridine -> ADP + UMP [Ranjbarian 2012]; CTP + thymidine -> CDP + dTMP [Ranjbarian 2012]; GTP + thymidine -> GDP + dTMP [Ranjbarian 2012]; domain 1 of thymidine kinase is catalytically inactive but improves substrate binding by domain 2. The enzyme shows the following order of catalytic efficiencies: thymidine > deoxyuridine >> deoxyinosine > deoxyguanosine. The enzyme shows no activity with deoxyadenosine and deoxycytidine [Ranjbarian 2012]; UTP + thymidine -> UDP + dTMP [Ranjbarian 2012]
Activators (+) in Trypanosoma brucei: dithiothreitol (the enzyme is stimulated by dithiothreitol up to a concentration of 2 mM) [Ranjbarian 2012]; KCl (weak stimulation) [Ranjbarian 2012]; NaCl (weak stimulation) [Ranjbarian 2012]; potassium acetate (weak stimulation) [Ranjbarian 2012]
Inhibitors (-) in Trypanosoma brucei: sulfate (competitive inhibitor of ATP binding) [Ranjbarian 2012]
KM in Trypanosoma brucei: 0.0078 mM for thymidine (full-length enzyme, at pH 7.8 and 37°C) [Ranjbarian 2012]; 0.03 mM for 5-fluorodeoxyuridine (full-length enzyme, at pH 7.8 and 37°C) [Ranjbarian 2012]; 0.046 mM for thymidine (thymidine kinase domain 2, at pH 7.8 and 37°C) [Ranjbarian 2012]; 0.08 mM for deoxyuridine (full-length enzyme, at pH 7.8 and 37°C) [Ranjbarian 2012]; 0.098 mM for ATP (thymidine kinase domain 2, with 0.05 mM thymidine as cosubstrate, at pH 7.8 and 37°C) [Ranjbarian 2012]; 0.18 mM for ATP (full-length enzyme, with 0.0005 mM thymidine as cosubstrate, at pH 7.8 and 37°C) [Ranjbarian 2012]; 0.21 mM for ATP (full-length enzyme, with 0.05 mM thymidine as cosubstrate, at pH 7.8 and 37°C) [Ranjbarian 2012]; 0.22 mM for ATP (full-length enzyme, with 0.005 mM thymidine as cosubstrate, at pH 7.8 and 37°C) [Ranjbarian 2012]; 0.32 mM for ATP (full-length enzyme, with 0.5 mM deoxyinosine as cosubstrate, at pH 7.8 and 37°C) [Ranjbarian 2012]; 0.43 mM for deoxyuridine (thymidine kinase domain 2, at pH 7.8 and 37°C) [Ranjbarian 2012]; 2.5 mM for deoxyinosine (full-length enzyme, at pH 7.8 and 37°C) [Ranjbarian 2012]; 2.6 mM for deoxyguanosine (full-length enzyme, at pH 7.8 and 37°C) [Ranjbarian 2012]; 7.8 mM for uridine (full-length enzyme, at pH 7.8 and 37°C) [Ranjbarian 2012]; 8.4 mM for deoxyadenosine (full-length enzyme, at pH 7.8 and 37°C) [Ranjbarian 2012]
kcat in Trypanosoma brucei: 0.047 s-1 for deoxyadenosine (full-length enzyme, at pH 7.8 and 37°C) [Ranjbarian 2012]; 0.34 s-1 for deoxyguanosine (full-length enzyme, at pH 7.8 and 37°C) [Ranjbarian 2012]; 0.8 s-1 for deoxyinosine (full-length enzyme, at pH 7.8 and 37°C) [Ranjbarian 2012]; 1.5 s-1 for uridine (full-length enzyme, at pH 7.8 and 37°C) [Ranjbarian 2012]; 3.1 s-1 for thymidine (full-length enzyme, at pH 7.8 and 37°C) [Ranjbarian 2012]; 3.1 s-1 for ATP (full-length enzyme, with 0.05 mM thymidine as cosubstrate, at pH 7.8 and 37°C) [Ranjbarian 2012]; 3.5 s-1 for thymidine (thymidine kinase domain 2, at pH 7.8 and 37°C) [Ranjbarian 2012]; 3.6 s-1 for 5-fluorodeoxyuridine (full-length enzyme, at pH 7.8 and 37°C) [Ranjbarian 2012]; 3.9 s-1 for ATP (thymidine kinase domain 2, with 0.05 mM thymidine as cosubstrate, at pH 7.8 and 37°C) [Ranjbarian 2012]; 5.1 s-1 for deoxyuridine (full-length enzyme, at pH 7.8 and 37°C) [Ranjbarian 2012]; 5.3 s-1 for deoxyuridine (thymidine kinase domain 2, at pH 7.8 and 37°C) [Ranjbarian 2012]
kcat/KM in Trypanosoma brucei: 0.0056 mM-1 s-1 for deoxyadenosine (full-length enzyme, at pH 7.8 and 37°C) [Ranjbarian 2012]; 0.13 mM-1 s-1 for deoxyguanosine (full-length enzyme, at pH 7.8 and 37°C) [Ranjbarian 2012]; 0.19 mM-1 s-1 for uridine (full-length enzyme, at pH 7.8 and 37°C) [Ranjbarian 2012]; 0.32 mM-1 s-1 for deoxyinosine (full-length enzyme, at pH 7.8 and 37°C) [Ranjbarian 2012]; 12 mM-1 s-1 for deoxyuridine (thymidine kinase domain 2, at pH 7.8 and 37°C) [Ranjbarian 2012]; 15 mM-1 s-1 for ATP (full-length enzyme, with 0.05 mM thymidine as cosubstrate, at pH 7.8 and 37°C) [Ranjbarian 2012]; 40 mM-1 s-1 for ATP (thymidine kinase domain 2, with 0.05 mM thymidine as cosubstrate, at pH 7.8 and 37°C) [Ranjbarian 2012]; 63 mM-1 s-1 for deoxyuridine (full-length enzyme, at pH 7.8 and 37°C) [Ranjbarian 2012]; 76 mM-1 s-1 for thymidine (thymidine kinase domain 2, at pH 7.8 and 37°C) [Ranjbarian 2012]; 120 mM-1 s-1 for 5-fluorodeoxyuridine (full-length enzyme, at pH 7.8 and 37°C) [Ranjbarian 2012]; 400 mM-1 s-1 for thymidine (full-length enzyme, at pH 7.8 and 37°C) [Ranjbarian 2012]
Subunits in Trypanosoma brucei: monomer [Ranjbarian 2012]
pH optimum in Trypanosoma brucei: 7.8 [Ranjbarian 2012]
Cloning in Trypanosoma brucei: expressed in Escherichia coli BL21-CodonPlus (DE3) cells [Ranjbarian 2012]
Purification in Trypanosoma brucei: Ni-NTA agarose column chromatography [Ranjbarian 2012]

References:
[Okazaki 1964a] Okazaki, R.; Kornberg, A. Deoxythymidine kinase of Escherichia coli. I. Purification and some properties of the enzyme (1964), J. Biol. Chem., 239, 269-274.
[Okazaki 1964b] Okazaki, R.; Kornerg, A. Deoxythymidine kinase of Escherichia coli. II. Kinetics and feedback control (1964), J. Biol. Chem., 239, 275-284.
[Kizer 1974] Kizer, D.E.; Hollman, L. Purification and properties of thymidine kinase from regenerating rat liver (1974), Biochim. Biophys. Acta, 350, 193-200.
[Tsukamoto 1991] Tsukamoto, I.; Taniguchi, Y.; Miyoshi, M.; Kojo, S. Purification and characterization of thymidine kinase from regenerating rat liver (1991), Biochim. Biophys. Acta, 1079, 348-352.
[Sanderson 1988] Sanderson, M.R.; Freemont, P.S.; Murthy, H.M.K.; Krane, J.F.; Summers, W.C.; Steitz, T.A. Purification and crystallization of thymidine kinase from herpes simplex virus type 1 (1988), J. Mol. Biol., 202, 917-919.
[Chen 1978] Chen, M.S.; Prusoff, W.H. Thymidine kinase from Escherichia coli (1978), Methods Enzymol., 51, 354-360.
[Bresnick 1978] Bresnick, E. Deoxythymidine kinase in regenerating rat liver (1978), Methods Enzymol., 51, 360-365.
[Waldman 1983] Waldman, A.S.; Haeusslein, E.; Milman, G. Purification and characterization of herpes simplex virus (type 1) thymidine kinase produced in Escherichia coli by a high efficiency expression plasmid utilizing a lambda PL promoter and cI857 temperature-sensitive repressor (1983), J. Biol. Chem., 258, 11571-11575.
[Sandlie 1980] Sandlie, I.; Kleppe, K. Mechanism of inhibition of thymidine kinase from Escherichia coli by caffeine (1980), FEBS Lett., 110, 223-226.
[Rohde 1977] Rohde, W. Irreversible inhibition of thymidine kinase from Escherichia coli (1977), FEBS Lett., 82, 118-120.
[Cheng 1976] Cheng, Y.C.; Ostrander, M. Deoxythymidine kinase induced in HeLa TK- cells by Herpes simplex virus type I and type II. II. Purification and characterization (1976), J. Biol. Chem., 251, 2605-2610.
[Cheng 1974] Cheng, Y.C.; Prusoff, W.H. Mouse ascites Sarcoma 180 deoxythymidine kinase. General properties and inhibition studies (1974), Biochemistry, 13, 1179-1185.
[Rohde 1971] Rohde, W.; Lezius, A.G. The purification of thymidine kinase from Escherichia coli by affinity chromatography (1971), Hoppe-Seyler's Z. Physiol. Chem., 352, 1507-1516.
[Chello 1972] Chello, P.L.; Jaffe, J.J. Comparative properties of trypanosomal and mammalian thymidine kinases (1972), Comp. Biochem. Physiol. B, 43, 543-562.
[Connolly 2001] Connolly, Y.; Littler, E.; Sun, N.; Chen, X.; Huang, P.C.; Stacey, S.N.; Arrand, J.R. Antibodies to Epstein-Barr virus thymidine kinase: a characteristic marker for the serological detection of nasopharyngeal carcinoma (2001), Int. J. Cancer, 91, 692-697.
[Vogt 2000] Vogt, J.; Perozzo, R.; Pautsch, A.; Prota, A.; Schelling, P.; Pilger, B.; Folkers, G.; Scapozza, L.; Schulz, G.E. Nucleoside binding site of herpes simplex type 1 thymidine kinase analyzed by X-ray crystallography (2000), Proteins, 41, 545-553.
[Champness 1998] Champness, J.N.; Bennett, M.S.; Wien, F.; Visse, R.; Summers, W.C.; Herdewijn, P.; de Clerq, E.; Ostrowski, T.; Jarvest, R.L.; Sanderson, M.R. Exploring the active site of herpes simplex virus type-1 thymidine kinase by X-ray crystallography of complexes with acyclovir and other ligands (1998), Proteins, 32, 350-361.
[Brown 1995] Brown, D.G.; Visse, R.; Sandhu, G.; Davies, A.; Rizkallah, P.J.; Melitz, C.; Summers, W.C.; Sanderson, M.R. Crystal structures of the thymidine kinase from herpes simplex virus type-1 in complex with deoxythymidine and ganciclovir (1995), Nat. Struct. Biol., 2, 876-881.
[Degreve 2000] Degreve, B.; Esnouf, R.; De Clercq, E.; Balzarini, J. Selective abolishment of pyrimidine nucleoside kinase activity of herpes simplex virus type 1 thymidine kinase by mutation of alanine-167 to tyrosine (2000), Mol. Pharmacol., 58, 1326-1332.
[Kokoris 2002] Kokoris, M.S.; Black, M.E. Characterization of herpes simplex virus type 1 thymidine kinase mutants engineered for improved ganciclovir or acyclovir activity (2002), Protein Sci., 11, 2267-2272.
[Gustafson 1998] Gustafson, E.A.; Chillemi, A.C.; Sage, D.R.; Fingeroth, J.D. The Epstein-Barr virus thymidine kinase does not phosphorylate ganciclovir or acyclovir and demonstrates a narrow substrate specificity compared to the herpes simplex virus type 1 thymidine kinase (1998), Antimicrob. Agents Chemother., 42, 2923-2931.
[Prota 2000] Prota, A.; Vogt, J.; Pilger, B.; Perozzo, R.; Wurth, C.; Marquez, V.E.; Russ, P.; Schulz, G.E.; Folkers, G.; Scapozza, L. Kinetics and crystal structure of the wild-type and the engineered Y101F mutant of Herpes simplex virus type 1 thymidine kinase interacting with (North)-methanocarba-thymidine (2000), Biochemistry, 39, 9597-9603.
[Tsukifuji-Nabeya 1996] Tsukifuji-Nabeya, R.; Yusa, T.; Kuroiwa, N.; Kumazawa, T.; Tamiya, N.; Moriyama, Y.; Okamoto, S.; Yamaguchi, Y.; Fujimura, S. Characterization of the purified cytosolic thymidine kinase from murine ehrlich ascites tumor: interconversion of two different relative molecular weight forms (1996), Biochem. Mol. Biol. Int., 40, 379-388.
[Wang 2000] Wang, L.; Eriksson, S. Cloning and characterization of full-length mouse thymidine kinase 2: the N-terminal sequence directs import of the precursor protein into mitochondria (2000), Biochem. J., 351, 469-476.
[Wu 2005] Wu, C.C.; Hsu, T.Y.; Chen, J.Y. Characterization of three essential residues in the conserved ATP-binding region of Epstein-Barr virus thymidine kinase (2005), Biochemistry, 44, 4785-4793.
[Wang 2007b] Wang, J.; Heflich, R.H.; Moore, M.M. A method to distinguish between the de novo induction of thymidine kinase mutants and the selection of pre-existing thymidine kinase mutants in the mouse lymphoma assay (2007), Mutat. Res., 626, 185-190.
[Sandrini 2006] Sandrini, M.P.; Clausen, A.R.; Munch-Petersen, B.; Piskur, J. Thymidine kinase diversity in bacteria (2006), Nucleosides Nucleotides Nucleic Acids, 25, 1153-1158.
[Salama 2007] Salama, S.A.; Kamel, M.; Christman, G.; Wang, H.Q.; Fouad, H.M.; Al-Hendy, A. Gene therapy of uterine leiomyoma: adenovirus-mediated Herpes simplex virus thymidine kinase/ganciclovir treatment inhibits growth of human and rat leiomyoma cells in vitro and in a nude mouse model (2007), Gynecol. Obstet. Invest., 63, 61-70.
[Iqbal 2007] Iqbal, J.; Scapozza, L.; Folkers, G.; Mueller, C.E. Development and validation of a capillary electrophoresis method for the characterization of herpes simplex virus type 1 (HSV-1) thymidine kinase substrates and inhibitors (2007), J. Chromatogr. B, 846, 281-290.
[Desbouis 2007] Desbouis, D.; Schubiger, P.A.; Schibli, R. Synthesis of tricarbonyl rhenium and technetium complexes of a 5-carboxamide 5-ethyl-2-deoxyuridine for selective inhibition of herpes simplex virus thymidine kinase 1 (2007), J. Organomet. Chem., 692, 1340-1347.
[Mutahir 2013] Mutahir, Z.; Clausen, A.R.; Andersson, K.M.; Wisen, S.M.; Munch-Petersen, B.; Piskur, J. Thymidine kinase 1 regulatory fine-tuning through tetramer formation (2013), FEBS J., 280, 1531-1541.
[Ranjbarian 2012] Ranjbarian, F.; Vodnala, M.; Vodnala, S.M.; Rofougaran, R.; Thelander, L.; Hofer, A. Trypanosoma brucei thymidine kinase is tandem protein consisting of two homologous parts, which together enable efficient substrate binding (2012), J. Biol. Chem., 287, 17628-17636.
[Munch-Petersen 2010] Munch-Petersen, B. Enzymatic regulation of cytosolic thymidine kinase 1 and mitochondrial thymidine kinase 2: a mini review (2010), Nucleosides Nucleotides Nucleic Acids, 29, 363-369.
[Sun 2010b] Sun, R.; Eriksson, S.; Wang, L. Identification and characterization of mitochondrial factors modulating thymidine kinase 2 activity (2010), Nucleosides Nucleotides Nucleic Acids, 29, 382-385.